THC regulation in P
Tetrahydrocurcumin Protects Microglial Cells Against Pseudomonas aeruginosa Lipopolysaccharide-Induced Reactive Oxygen Species Production and Cathepsin B to Activate NLRP3 Inflammasome-Mediated Pyroptosis Via the HO-1 and p38/JNK Pathway. Hui-Wen Lin, et al. Int J Med Sci. 2025;22(15). PMC12492362, F7

Schematic diagram of THC regulation in P.a. LPS-induced NLRP3 inflammasome led to pyroptosis in BV-2 cells. THC regulates the NLRP3 inflammasome signaling pathway at different levels. P.a. LPS induction NLRP3 inflammasomes-associated proteins through the MAPK/NFκB signaling pathway and inhibits GSH activity, thus raising intracellular H2O2 levels causing ROS accumulation. Additionally, the induction of lysosomal dysfunction release of cathepsin B triggers the activation of the NLRP3 inflammasome leading to pyroptosis, resulting in the release of IL-1β, and IL-18. However, THC inhibited NLRP3 inflammasome activation leading to pyroptosis by inhibiting the p38/JNK/NFκB signaling pathway and inducting GSH activation alleviated ROS production within cells through the signaling pathway Nrf-2/HO-1, thus inhibiting pyroptosis

Automatic matches of the figure's words to Homo sapiens gene names (unchecked): CRK, MAPK14, MAPK1, AIMP2, GRAP2, AHSA1, POLDIP2, MAPK11, MAPK12, MAPK13, IRF6, TLR4, WAS, MAPK3, MAPK8, MAPK9, MAPK10, NFKB1, RELA, RELB, REL, NFKB2, HMOX1, NLRP3, STS, PYCARD, CTSA, CTSB, CTSC, CTSD, CTSE, CTSF, CTSG, CTSH, CTSK, CTSL, CTSO, CTSS, CTSV, CTSW, CTSZ, IL1A, IL1B, IL18
